pentaketide chromone biosynthesis

Organisms with evidence: Aloe arborescens
Source: PlantCyc 17.0

Reactions in order:
1. H+ + malonyl-CoA => 5,7-dihydroxy-2-methylchromone + coenzyme A + CO2 + H2O (EC 2.3.1.216; RXN-11)
   enzyme: pentaketide chromone synthase [Aloe arborescens], gene not recorded

Identifier: PWY-12
Pathway class: Polyketide Biosynthesis
Expected taxonomic range: Magnoliopsida
References: PMID 12946402, 10426943, 12620338, 12226219, 8148006, 7727746, 15044020, 15686354

Summary:
General background: Polyketide (exclusive of fatty acids) represent a large group of natural products, i.e. secondary metabolites that are widespread in fungi, bacteria and plants [PMID 12946402]. Polyketides are often involved as intermediates in the formation of a vast variety of secondary metabolites with mixed biosynthetic origin [PMID 10426943]. The entry enzymes of the biosynthesis of polyketides in plants are the polyketide synthases producing the general backbone of compounds who give rise to a large array of natural products representing an amazing degree of structural diversity. The chalcone synthase (CHS) and stilbene synthase (STS) are the most well-known plant polyketide synthases, however there exists a growing superfamily of related proteins referred to as CHS/STS-type proteins. Depending on the specific polyketide synthase involved very diverse compound classes evolve such as chalcones (flavonoid biosynthesis), stilbenes [PMID 10426943], stilbenecarboxylates [PMID 12620338], benzalacetone [PMID 12226219], pyrone, C-methylated chalcone and acridone alkaloids [PMID 8148006] [PMID 7727746]. The formation of polyketides resembles the biosynthesis of fatty acids but is different in various aspects. In contrast to fatty acid synthases (FAS) plant polyketide synthases (PKS) are relatively small homodimeric enzymes, which do not use the acyl carrier protein (ACP) as activating agent but utilize acyl-CoA esters directly as substrates. Although the synthesis of chalcone usually does not involve modifications by other proteins the chalcone derivatives reduced at a specific position in the synthesized aromatic ring are frequently found in plants increasing the structural variability of derivatives. A number of diverse type III polyketide synthases present in various plants have been cloned and found to produce diketides and heptaketides [PMID 15044020] as well as pentaketide chromones [PMID 15686354]. About the pathway: The pentaketide chromone synthase (PCS) involved in the biosynthesis of 5,7-dihydroxy-2-methylchromone represents a novel type of PKSs catalyzing five successive condensations steps with malonyl-CoA as the starter unit. The product is an aromatic pentaketide chromone. The pentaketide chromone synthase (EC 2.3.1.-) isolated from aloe (Aloe arborescens) belongs to the CHS superfamily (PKS type III). The pentaketide chromone synthase is a plant-specific, unique enzyme taking up a central function in the biosynthesis of chromones [PMID 15686354].
